IsomiRs and miRNAs target similar biological pathways
MicroRNAs and their isomiRs function cooperatively to target common biological pathways. Nicole Cloonan, et al. Genome Biol. 2011;12(12):R126-R126. PMC3334621, F7

IsomiRs and miRNAs target similar biological pathways. The 'molecular mechanisms of cancer' pathway (Ingenuity Pathway Analysis) overlaid with rectangles corresponding to the miRNA or isomiR targeting that gene. hsa-miR-10a-5p|{hsa-miR-10a}|21_43| is colored red, hsa-miR-10b-5p|{hsa-miR-10b}|26_48|) is colored yellow, hsa-miR-10a-5p|{isomiR}|22_44| is colored blue, and hsa-miR-10b-5p|{isomiR}|27_49| is colored green.

Candidate Homo sapiens genes, from OCR of the figure and alias matching: CRK, GRB2, RS1, NF1, GRP, RAN, ISL1, CA1, BAD, HIPK2, ATM, ATR, JUN, BAX, MAX, GAN, OCEL1, LEF1, TAB2, TAB1, FADD, FAS, NCSTN, CD2
